# Hydrolysis of globoside
KEGG network element N01709, Homo sapiens
Type: Reference

Definition
Gb4Cer -- (HEXA,HEXB) -> Gb3Cer -- GLA -> LacCer

Steps
1. Gb4Cer (Globoside) is converted or moved to Gb3Cer (Globotriaosylceramide) by (HEXA,HEXB).
2. Gb3Cer is converted or moved to LacCer (Lactosylceramide) by GLA.

Metabolites
- Globoside (G00094)
- Globotriaosylceramide (G00093)
- Lactosylceramide (G00092)

Genes
- HEXA; hexosaminidase subunit alpha (GeneID 3073)
- HEXB; hexosaminidase subunit beta (GeneID 3074)
- GLA; galactosidase alpha (GeneID 2717)

Network maps
- Sphingolipid degradation (nt06014)

Pathways
- Sphingolipid metabolism (hsa00600)
- Glycosphingolipid biosynthesis - globo and isoglobo series (hsa00603)
